neural retina development enabled by cldn3c (D. rerio)
GO-CAM causal activity model. Organism: Danio rerio.

Activities:
1. activity of cldn3c [mutant phenotype: PMID 32866532]
   is causally upstream of or within neural retina development [mutant phenotype: PMID 32866532]
Other statements:
- cldn3c
- molecular_function
- neural retina development

Gene products: cldn3c